MNXR120016: reaction in the MetaNetX namespace

Reaction: 2 nitroxyl (MNXM726496) = nitrous oxide (MNXM738430) + H2O (WATER)
Mass and charge balanced.

The same reaction in each source database:
- MetaCyc RXN-16320: 2 nitroxyl => nitrous oxide + H2O
- ModelSEED rxn41272: 2 Nitroxyl = H2O + Nitrous oxide
